MNXR135060: nucleoside-triphosphate:RNA nucleotidyltransferase (DNA-directed)

Reaction: diphosphate = NTP
Not balanced or not checked.
EC numbers: 2.7.7.48 (RNA-directed RNA polymerase); 2.7.7.6 (DNA-directed RNA polymerase)

The same reaction in each source database:
- ModelSEED rxn05849 (nucleoside-triphosphate:RNA nucleotidyltransferase (DNA-directed); Nucleoside-triphosphate:RNA nucleotidyltransferase (RNA-directed); R00444; nucleoside-triphosphate:RNA nucleotidyltransferase (RNA-directed)): NTP = PPi
